Automatic matches of the figure's words to Homo sapiens gene names (unchecked): CGAS, TLR9, MYD88
Automatic matches of the figure's words to Mus musculus gene names (unchecked): Cgas, Tlr9, Myd88, H3

Caption: mtDNA released into cytoplasm in acute tissue injury induced by trauma and triggered the activation of cGAS-STING and TLR9-MyD88. Stress signaling was transferred into the nucleus through activated cGAS-STING and TLR9-MyD88 pathways, which mediate the activation of the p38 MAPK and ERK1/2 signaling and the formation of neutrophil extracellular trap.
Paper: Advances in cGAS-STING Signaling Pathway and Diseases. Yuting Yang, et al. Front Cell Dev Biol. 2022;10:800393. PMC8851069, F2
Pathway figure: Advances in cGAS-STING Signaling Pathway and Diseases
